# bZIP transcription factor complex, ATF4-CEBPA
Organism: Homo sapiens
Complex Portal accession: CPX-6525
Also called: ATF4-CEBPA transcription factor complex
Assembly: Heterodimer

Transcription factor complex which binds to a specific DNA consensus sequence to regulate transcription. The DNA recognition sequence depends on the composition of the bZIP dimer with the complex either binding to the preferred region of one of the partners or to a novel bZIP cognate site. ATF4 acts both as a regulator of normal cellular processes and also coordinates the general retrograde response to stress, acting downstream of the integrated stress response signaling pathways to decrease global translation.

Properties: Dimerization is mediated by the basic leucine-zipper (bZIP) 60-80 amino acid domain, consisting of a highly conserved DNA binding basic region and a more diversified leucine zipper dimerization region. The latter domain adopts an alpha helical structure where leucine, or leucine-like, side chains line up on the same side of the helix and interact with the alpha helix of the leucine zipper of the other family member to enable dimer formation. DNA binding specificity appears to be linked to low-affinity binding sites which guide transcription factors to their cognate target sites.

Gene Ontology: nucleus (GO:0005634); regulation of transcription by RNA polymerase II (GO:0006357); RNA polymerase II transcription regulatory region sequence-specific DNA binding (GO:0000977); DNA-binding transcription factor activity, RNA polymerase II-specific (GO:0000981); RNA polymerase II transcription regulator complex (GO:0090575); integrated stress response signaling (GO:0140467)

Components:
ATF4 (Cyclic AMP-dependent transcription factor ATF-4, UniProt P18848), 1 copy
CEBPA (CCAAT/enhancer-binding protein alpha, UniProt P49715), 1 copy

hu.MAP: huMAP3_10600.1
Evidence: physical interaction evidence used in manual assertion (ECO:0000353); intact:EBI-26586418
References: PMID 23661758, PMID 28186491, PMID 28566324